Text mining of the figure suggests these Mus musculus genes: Spn, Mpo, Padis4, H3

Caption: Bacteria virulence factors that avoid NETs release against bacterial infection. Bacteria have evolved to develop different virulence factors to avoid the function of NETs, inhibiting different steps in the pathways required for the NETs release. B. Pertussis or GAS inhibit the action of ROS production by streptolysin O during the NETs pathway, which in the end inhibits the release of the structure. Nucleases are the main virulence factor shared among the bacteria which dismantle the NETs structure, and in this sense, the bacteria can disseminate and generate the disease. GAS, Group A Streptococcus; MPO, myeloperoxidase; NE, neutrophil elastase; SOMV, small vesicles from the outer membrane into the environment; PAD4, peptidylarginine deiminase 4; Nuc, nuclease; LL37, cathelicidin.
Paper: Role of Extracellular Trap Release During Bacterial and Viral Infection. Bárbara M. Schultz, et al. Front Microbiol. 2022;13:798853. PMC8825568, F1
Pathway figure: Extracellular Trap Release During Bacterial and Viral Infection
